Ganglioside Fuc-GM1(NeuGc)(d20:1(4E))
=====================================

SwissLipids class SLM:000758490.
Synonyms: alpha-L-fucosyl-(1->2)-beta-D-galactosyl-(1->3)-N-acetyl-beta-D-galactosaminyl-(1->4)-[alpha-N- glycoloylneuraminosyl-(2->3)]-beta-D-galactosyl-(1->4)-beta-D-glucosyl-(1<->1')-ceramide(d20:1(4E))(1-)
Parent class: alpha-L-fucosyl-(1->2)-beta-D-galactosyl-(1->3)-N-acetyl-beta-D-galactosaminyl-(1->4)-[alpha-N- glycoloylneuraminosyl-(2->3)]-beta-D-galactosyl-(1->4)-beta-D-glucosyl-(11')-ceramide(1-)
Formula: C64H109N3O36R
SMILES: O([C@@H]1[C@H](O[C@@H](OC[C@@H]([C@@H](/C=C/CCCCCCCCCCCCCCC)O)NC(*)=O)[C@@H]([C@H]1O)O)CO)[C@H]2[C@@H]([C@H]([C@H]([C@H](O2)CO)O[C@H]3[C@@H]([C@H]([C@H]([C@H](O3)CO)O)O[C@H]4[C@@H]([C@H]([C@H]([C@H](O4)CO)O)O)O[C@@H]5O[C@H]([C@H]([C@H]([C@@H]5O)O)O)C)NC(C)=O)O[C@@]6(C[C@@H]([C@H]([C@@](O6)([C@@H]([C@@H](CO)O)O)[H])NC(CO)=O)O)C(=O)[O-])O
ChEBI: CHEBI:142225
Lipid structures in the class: 85